# RAB40B
Organism: Homo sapiens
Identifier: Q12829
Protein name: Ras-related protein Rab-40B

Regulation collected from pathway and interaction resources:
1. AR (Androgen receptor) regulates transcription of RAB40B [HTRIdb; PMID 20610535]
2. hsa-miR-204-5p targets the mRNA of RAB40B [miRTarBase; PMID 21282569, 25790780]
3. Small molecules without a cited paper, each acts on RAB40B: 444795 [CancerDrugsDB]
4. Binding partners, no direction known: ELOC [HINT, Lit-BM-17; PMID 19159283, 33961781, 18187417, 26186194]

Intercellular roles and location: intracellular, plasma membrane